DIC1 (SGD:S000004340)
Organism: Saccharomyces cerevisiae S288C
Type: Gene Ontology causal activity model

Annotated activities:
- DIC1 has dicarboxylic acid transmembrane transporter activity [direct assay: PMID 9020177, PMID 9559855]
- DIC1 acts in dicarboxylic acid transport [direct assay: PMID 9020177, PMID 9559855]
Other statements:
- DIC1 (located in mitochondrial inner membrane) [direct assay: PMID 15591051]
- DIC1 (located in mitochondrion) [high throughput direct assay: PMID 16823961]
- DIC1 (located in mitochondrion) [high throughput direct assay: PMID 24769239]